MNXR199105: adenine:oxygen oxidoreductase

Reaction: adenine + O2 + H2O = 8-oxoadenine + H2O2
Mass and charge balanced.
EC numbers: 1.17.3.2 (xanthine oxidase)

The same reaction in each source database:
- KEGG R12989 (adenine:oxygen oxidoreductase): Adenine + H2O + Oxygen <=> 8-Hydroxyadenine + Hydrogen peroxide
